A drug

Properties
Formula: C7H15NO2
Exact mass: 145.1103
Mol weight: 145.20

Efficacy
Antianxiety

Class
Neuropsychiatric agent
DG02007  Antianxiety, carbamate derivatives

The drug described above: Emylcamate (INN)
KEGG drug D07317

Classification
Anatomical Therapeutic Chemical (ATC) classification > N NERVOUS SYSTEM > N05 PSYCHOLEPTICS > N05B ANXIOLYTICS > N05BC Carbamates > N05BC03 Emylcamate
Drug groups > Neuropsychiatric agent > DG02007  Antianxiety, carbamate derivatives

Comment
Carbamate derivative
ATC code: N05BC03

Cross-references
CAS: 78-28-4
PubChem: 51091654
LigandBox: D07317
J-GLOBAL: J4.219F
